MNXR205655: reaction in the MetaNetX namespace

Reaction: Protein C-Terminal S-Farnesyl-L-Cysteine Methyl Ester + H2O = S-(2E,6E)-farnesyl-L-cysteine
Not balanced or not checked.

The same reaction in each source database:
- VMH HMR_7169: Water + Protein C-Terminal S-Farnesyl-L-Cysteine Methyl Ester => Farnesylcysteine
